# Ferric/cupric reductase transmembrane component 7 (FRE7, YOL152W, UniProt Q12333); also called Ferric-chelate reductase 7

Organism: Saccharomyces cerevisiae S288C
EC: 1.16.1.9
Location: Cell membrane; Multi-pass membrane protein
General function: Involved in oxidoreductase activity
Specific function: Cell surface metalloreductase. May be involved in copper homeostasis

## Metabolites
Iron(3+); Iron(2+); NADPH; NADP

## Gene Ontology
Component: cell part; membrane part; intrinsic to membrane; integral to membrane
Function: metal ion binding; transition metal ion binding; iron ion binding; catalytic activity; oxidoreductase activity; electron carrier activity; binding; nucleoside binding; purine nucleoside binding; adenyl nucleotide binding; FAD or FADH2 binding; ion binding; cation binding
Process: metabolic process; oxidation reduction

## References
PMID 8553699, PMID 9169874, PMID 9200812, PMID 9726978, PMID 10341420, PMID 17553781, PMID 17681937, PMID 18407956